Protein: TRIP13 (thyroid hormone receptor interactor 13)
Species: Homo sapiens
Database: PhosphoSitePlus regulatory sites
Protein type: Nuclear receptor co-regulator; Transcription, coactivator/corepressor
UniProt: Q15645

Modified sites with a known effect (1):
- Y56 phosphorylation: HNIVFGDyTWTEFDE | function: protein stabilization | process: DNA repair, induced; carcinogenesis, induced; cell growth, induced; signaling pathway regulation | PMID 32860853; 34111559
